# lincosamide nucleotidyltransferase B/F
KEGG ortholog K18236
Symbol: lnuB_F, lin

Functional classification
* KEGG Orthology (KO) > Brite Hierarchies > Protein families: signaling and cellular processes > Antimicrobial resistance genes
* Antimicrobial resistance genes > Gene variants > Macrolide resistance genes > Others

References
* Bozdogan B et al. A new resistance gene, linB, conferring resistance to lincosamides by nucleotidylation in Enterococcus faecium HM1025. Antimicrob Agents Chemother 43:925-9 (1999) doi:10.1128/AAC.43.4.925
* Achard A et al. New lnu(C) gene conferring resistance to lincomycin by nucleotidylation in Streptococcus agalactiae UCN36. Antimicrob Agents Chemother 49:2716-9 (2005) doi:10.1128/AAC.49.7.2716-2719.2005
* Roberts MC. Update on macrolide-lincosamide-streptogramin, ketolide, and oxazolidinone resistance genes. FEMS Microbiol Lett 282:147-59 (2008) doi:10.1111/j.1574-6968.2008.01145.x
